Data on one enzyme class from the literature (BRENDA)
Natural substrates and products in Sordaria araneosa: geranylgeranyl diphosphate -> cycloaraneosene + diphosphate [Kudo 2016]
Metals and ions in Sordaria araneosa: Mg2+ (required) [Kudo 2016]
Function in Sordaria araneosa: physiological function (forms part of the sdn gene cluster responsible for the sordarin/hypoxysordarin biosynthesis) [Kudo 2016]
Cloning in Sordaria araneosa: expression in Escherichia coli [Kudo 2016]
Natural substrates and products in Sordaria araneosa ATCC 36386: geranylgeranyl diphosphate -> cycloaraneosene + diphosphate [Kudo 2016]

Enzyme: EC 4.2.3.191: cycloaraneosene synthase.
Protein in Sordaria araneosa: sdnA (A0A1B4XBG5) [Kudo 2016]
Names used in Sordaria araneosa: SdnA [Kudo 2016]
Protein in Sordaria araneosa ATCC 36386: sdnA (A0A1B4XBG5) [Kudo 2016]

References:
[Kudo 2016] Kudo, F.; Matsuura, Y.; Hayashi, T.; Fukushima, M.; Eguchi, T. Genome mining of the sordarin biosynthetic gene cluster from Sordaria araneosa Cain ATCC 36386 characterization of cycloaraneosene synthase and GDP-6-deoxyaltrose transferase (2016), J. Antibiot., 69, 541-548 .